Pathway: propanoate degradation
Organism: Fusarium solani (Filamentous fungus)

Class: Organic acid metabolism

Member: 2-methylcitrate synthase, mitochondrial, gene mcsA, UniProt C7C435, EC 2.3.3.5, 2.3.3.16
  propanoyl-CoA + oxaloacetate + H2O = (2S,3S)-2-methylcitrate + CoA + H(+) [RHEA:23780] PMID:19661181
  oxaloacetate + acetyl-CoA + H2O = citrate + CoA + H(+) [RHEA:16845] PMID:19661181
  Location: Mitochondrion matrix
  Function: Component of the methylcitrate cycle that catalyzes the synthesis of (2S,3S)-2-methylcitrate from propionyl-CoA and oxaloacetate. Plays an important role in detoxification of propionyl-CoA, an inhibitor of both primary and secondary metabolism. Also has citrate synthase activity using as substrates acetyl-CoA and oxaloacetate.
  Evidence for the pathway: curator inference
